Left side:
- a ceramide [ceramide] (inside): CHEBI:17761; formula C4H6NO2R3, charge 0; SMILES [1*]C[C@H](NC([3*])=O)[C@@H]([2*])O
- ATP [ATP(4−)]: CHEBI:30616; formula C10H12N5O13P3, charge -4; SMILES Nc1ncnc2c1ncn2[C@@H]1O[C@H](COP(=O)([O-])OP(=O)([O-])OP(=O)([O-])[O-])[C@@H](O)[C@H]1O
- H2O [water]: CHEBI:15377; formula H2O, charge 0; SMILES O
Right side:
- a ceramide [ceramide] (outside): CHEBI:17761; formula C4H6NO2R3, charge 0; SMILES [1*]C[C@H](NC([3*])=O)[C@@H]([2*])O
- ADP [ADP(3−)]: CHEBI:456216; formula C10H12N5O10P2, charge -3; SMILES Nc1ncnc2c1ncn2[C@@H]1O[C@H](COP(=O)([O-])OP(=O)([O-])[O-])[C@@H](O)[C@H]1O
- phosphate [hydrogenphosphate]: CHEBI:43474; formula HO4P, charge -2; SMILES O=P([O-])([O-])O
- H(+) [hydron]: CHEBI:15378; formula H, charge 1; SMILES [H+]
Reaction SMILES (left to right): [1*]C[C@H](NC([3*])=O)[C@@H]([2*])O.NC1=NC=NC2=C1N=CN2[C@@H]1O[C@H](COP(=O)([O-])OP(=O)([O-])OP(=O)([O-])[O-])[C@@H](O)[C@H]1O.[H]O[H]>>[1*]C[C@H](NC([3*])=O)[C@@H]([2*])O.NC1=NC=NC2=C1N=CN2[C@@H]1O[C@H](COP(=O)([O-])OP(=O)([O-])[O-])[C@@H](O)[C@H]1O.O=P([O-])([O-])O.[H+]
Status: approved, transport across a membrane, chemically balanced.

Literature: PMID:14685229

These participants make up RHEA:50376: a ceramide(in) + ATP + H2O = a ceramide(out) + ADP + phosphate + H(+)
General form of 1 reaction(s):
- an N-acylsphing-4-enine(in) + ATP + H2O = an N-acylsphing-4-enine(out) + ADP + phosphate + H(+) (RHEA:38967)
